kcnma1b (ZFIN:ZDB-GENE-101209-2)
Organism: Danio rerio
Type: Gene Ontology causal activity model

Annotated activities:
- kcnma1b acts causally upstream of or within response to auditory stimulus [mutant phenotype: PMID 24803460]